Ligand-independent caspase activation via DCC

Organism: Homo sapiens
Source: Reactome R-HSA-418889; GO: extrinsic apoptotic signaling pathway in absence of ligand (GO:0097192)

In the presence of Netrin1, DCC and UNC5 generate attractive and repulsive signals to growing axons. In the absence of Netrin-1, DCC induces cell death signaling initiated via caspase cleavage of DCC and the interaction of caspase-9. Recent reports have shown that UNC5 receptors similarly induce apoptosis in the absence of Netrin-1. These reactions proceed without a requirement for cytochrome c release from mitochondria or interaction with apoptotic protease activating factor 1 (APAF1). DCC thus regulates an apoptosome-independent pathway for caspase activation. DCC and UNC-5 are hence defined as dependence receptors. Dependence receptors exhibit dual functions depending on the availability of ligand. They create cellular states of dependence on their respective ligands by either inducing apoptosis when unoccupied by the ligand, or inhibiting apoptosis in the presence of the ligand.
Evidence (PubMed): 12598906, 15310786, 10348349, 12011067

Part of: Caspase activation via extrinsic apoptotic signalling pathway

Steps in order:

1. Caspase cleavage of DCC
Reaction: DCC [plasma membrane] -> DCC(26-1290) [plasma membrane] + DCC(1291-1447) [cytosol]
Catalysed by: Caspase-3 [cytosol], aspartic-type endopeptidase activity (EC 3.4.23.-)
DCC exerts its pro-apoptotic effect when netrin ligand is absent. When unbound to its ligand, DCC is cleaved roughly in the middle of its intracellular domain (aspartic acid residue 1290) by caspase-3 (Mehlen et al. 1998). The cleavage releases DCC's inhibitory C-terminal domain and exposes the addiction/dependence domain (ADD), which is sufficient for cell death induction.
Where:
  Caspase-3 = complex of 2 Caspase-3 heterodimer
  Caspase-3 heterodimer = complex of CASP3(29-175), CASP3(176-277)
Evidence (PubMed): 15310786, 16158190, 9796814, 11248093
Leads to: step 2

2. DCC interacts with DIP13alpha
Reaction: DCC(26-1290) [plasma membrane] + APPL1 [endosome membrane] -> DCC:DIP13alpha [plasma membrane]
The ADD domain of DCC binds DCC-interacting 13alpha (DIP13alpha), which serves as an adaptor mediating the DCC apoptotic signal. The DIP13alpha protein has a pleckstrin homology domain and a phosphotyrosine binding domain. It interacts with the ADD region on the DCC cytoplasmic domain that is available after the caspase cleavage. This interaction is required for the induction of apoptosis.
Where:
  DCC:DIP13alpha = complex of DCC(26-1290), APPL1
Evidence (PubMed): 12011067, 11248093
Leads to: step 3

3. Caspase-9 binds DCC:DIP13alpha complex
Reaction: DCC:DIP13alpha [plasma membrane] + Cleaved Caspase-9 [cytosol] -> DCC:DIP13alpha:Caspase-9 [plasma membrane]
The ADD domain of DCC complexed with DIP13alpha interacts with the initiator caspase-9, leading to caspase activation and caspase-dependent cell death. DIP13alpha appears to function as a required adaptor to mediate DCC-caspase-9 interaction.
Where:
  Cleaved Caspase-9 = complex of CASP9(331-416), CASP9 p35
  DCC:DIP13alpha:Caspase-9 = complex of DCC:DIP13alpha, Cleaved Caspase-9
Evidence (PubMed): 12011067, 11248093
Leads to: step 4

4. Activation of caspase-3
Reaction: CASP3(1-277) dimer + ATP -> Caspase-3 + ADP
Takes place in: cytosol
Catalysed by: DCC:DIP13alpha:Caspase-9 [plasma membrane], cysteine-type endopeptidase activity (active unit: Cleaved Caspase-9) (EC 3.4.22.-)
The DCC-caspase activating complex activates caspase-3 through caspase-9.
Where:
  CASP3(1-277) dimer = complex of 2 CASP3(1-277)
Evidence (PubMed): 12011067, 15573119
Leads to: step 7, step 5
Leads on, in another pathway, to: Caspase mediated cleavage of APC (in Apoptotic cleavage of cellular proteins); Caspase-mediated cleavage of Etk (in Apoptotic cleavage of cellular proteins); Caspase-mediated cleavage of GAS2 (in Caspase-mediated cleavage of cytoskeletal proteins); Caspase-mediated cleavage of MASK (in Apoptotic cleavage of cellular proteins); Caspase-mediated cleavage of Acinus (in Apoptotic cleavage of cellular proteins); Caspase-mediated cleavage of alpha adducin (in Caspase-mediated cleavage of cytoskeletal proteins); Caspase 3-mediated cleavage of PKC delta (in Apoptotic cleavage of cellular proteins); Caspase-mediated cleavage of farnesyltransferase/geranyl- geranyltransferase subunit alpha (in Apoptotic cleavage of cellular proteins); Caspase-mediated cleavage of Desmoglein 2 (in Apoptotic cleavage of cell adhesion proteins); Caspase mediated cleavage of HIP-55 (in Caspase-mediated cleavage of cytoskeletal proteins); Caspase-mediated cleavage of PKC theta (in Apoptotic cleavage of cellular proteins); Caspase-mediated cleavage of E-Cadherin (in Apoptotic cleavage of cell adhesion proteins); Caspase-mediated cleavage of vimentin at DSVD (85) (in Caspase-mediated cleavage of cytoskeletal proteins); Translocation of caspase-3 to the nucleus (in Apoptosis induced DNA fragmentation); CASP3 cleaves GSDME (in Pyroptosis); Caspase mediated cleavage of alpha-II-Fodrin (in Caspase-mediated cleavage of cytoskeletal proteins); Caspase mediated cleavage of beta-catenin (in Apoptotic cleavage of cell adhesion proteins); Caspase-mediated cleavage of Rock-1 (in Apoptotic cleavage of cellular proteins); Caspase-mediated cleavage of Desmoglein 3 (in Apoptotic cleavage of cell adhesion proteins); Cleavage of PAK-2 at 212 (in Stimulation of the cell death response by PAK-2p34); Caspase-mediated cleavage of gelsolin (in Caspase-mediated cleavage of cytoskeletal proteins); Caspase mediated cleavage of C-IAP1 (in Apoptotic cleavage of cellular proteins); Caspase-mediated cleavage of Desmoglein 1 (in Apoptotic cleavage of cell adhesion proteins); Caspase-mediated cleavage of Tau (in Caspase-mediated cleavage of cytoskeletal proteins)

5. Caspase cleavage of UNC5A
Reaction: UNC5A [plasma membrane] -> UNC5A(341-842) [cytosol] + UNC5A(26-340) [plasma membrane]
Catalysed by: Caspase-3 [cytosol], cysteine-type endopeptidase activity (EC 3.4.22.-)
The UNC5H netrin1 receptors also contain death domains in their intracellular regions and function as dependence receptors. The cleavage site sequence DITD(S) found in UNC5H2 appears to be a classic caspase DXXD site and is conserved in UNC5H1 and UNC5H3 (DVAD(S) and DIID(S), respectively).
Evidence (PubMed): 11387206, 15573119
Leads to: step 6

6. UNC5A binds NRAGE
Reaction: UNC5A(341-842) + MAGED1 -> UNC5A:NRAGE
Takes place in: cytosol
The neurotrophin receptor-interacting melanoma-associated antigen (MAGE) homologue, NRAGE, known to be a regulator of apoptosis, has been identified as a specific binding partner of UNC5H1. NRAGE utilizes two mechanisms to induce UNC5H1mediated apoptosis in cells: first, through the degradation of the caspase inhibitor X-chromosome-linked inhibitor of apoptosis protein (XIAP), and second, through the activation of the proapoptotic c-JUN N-terminal kinase (JNK) signaling pathway.
Where:
  UNC5A:NRAGE = complex of UNC5A(341-842), MAGED1
Evidence (PubMed): 12598531, 17449433, 15573119

7. Caspase cleavage of UNC5B
Reaction: UNC5B [plasma membrane] -> UNC5B(27-412) [plasma membrane] + UNC5B(413-945) [cytosol]
Catalysed by: Caspase-3 [cytosol], cysteine-type endopeptidase activity (EC 3.4.22.-)
The UNC5H family of netrin-1 receptors also contain death domains in their intracellular regions and function as dependence receptors. The cleavage site sequence DITD(S) found in UNC5H2 appears to be a classic caspase DXXD site and is conserved in UNC5H1 and UNC5H3 (DVAD(S) and DIID(S), respectively). UNC5H2, like DCC, is cleaved at Asp412 by caspase-3 or an unknown protease, but in contrast to DCC this results in the release of the death domain from the C-terminal region (Llambi et al. 2001).
Evidence (PubMed): 11387206, 15573119
Leads to: step 8

8. DAPK binds UNC5B
Reaction: DAPKs + UNC5B(413-945) -> Unc5B with death domain:DAPK
Takes place in: cytosol
The released fragment of Unc5B with death domain interacts with a death domain containing serine/threonine kinase protein, death associated protein kinase (DAPK). DAPK mediates UNC5H2 induced cell death through a wide spectrum of apoptotic signals via its serine threonine kinase activity.
Where:
  DAPKs = any of DAPK1, DAPK2, DAPK3
  Unc5B with death domain:DAPK = complex of DAPKs, UNC5B(413-945)
Evidence (PubMed): 16756490, 15729359

Participating genes (10): APPL1, CASP3, CASP9, DAPK1, DAPK2, DAPK3, DCC, MAGED1, UNC5A, UNC5B